Pathway figure: Modulators of the canonical WNT signaling pathway that are involved in the regulation of bone mass in human disease
Paper: WNT Signaling and Bone: Lessons From Skeletal Dysplasias and Disorders. Yentl Huybrechts, et al. Front Endocrinol (Lausanne). 2020;11:165. PMC7160326, F3
Candidate Homo sapiens genes, from OCR of the figure and alias matching: WNT1, LRP6, LRP5, DVL1, LRP4, APC, GSK3B, CTNNB1
Candidate Mus musculus genes, from OCR of the figure and alias matching: Wnt1, Lrp6, Lrp5, Dvl1, Lrp4, Apc, Gsk3b, Ctnnb1

Caption: Overview of the modulators of the canonical WNT signaling pathway that are involved in the regulation of bone mass in human disease. Proteins indicated in red are mutated in patients with increased or decreased bone mass.
